Pathway figure: The SLN1 signaling pathway in S
Paper: Altered Phosphotransfer in an Activated Mutant of the Saccharomyces cerevisiae Two-Component Osmosensor Sln1p. A. D. Ault, et al. Eukaryot Cell. 2002 Apr;1(2):174-180. PMC118030, F1

Caption: The SLN1 signaling pathway in S. cerevisiae. In response to changes in osmotic balance, the Sln1p sensor-histidine kinase undergoes autophosphorylation followed by a series of reversible phosphorelay reactions involving the phosphotransfer protein Ypd1p and the response regulators Ssk1p and Skn7p. The dephospho form of Ssk1p activates the Hog1 MAP kinase pathway and genes controlling the osmotic response. Phospho-Skn7p is a transcription factor that regulates cell wall and cell cycle genes.
